# Nuclear origin recognition complex
Organism: Drosophila melanogaster
Complex Portal accession: CPX-2369
Also called: Nuclear origin of replication recognition complex; ORC
Assembly: Heterohexamer

Binds and encircles origins of replication. DNA-binding is ATP-dependent, however specific DNA sequences that define origins of replication have not yet been identified. ORC recruits cdc6 (Q9VSM9) and dup/cdt1 (Q7JVY2) to promote the loading of the MCM2-7 mini-chromosome maintenance complex (CPX-2942) onto chromatin to form the pre-replication complex necessary to initiate DNA replication. ORC is dynamically assembled and disassembled during the cell cycle. The complex is formed in an ATP-dependent manner at the exit from anaphase of mitosis and the complex binds to chromatin in an ORC1-dependent manner. ORC is disassembled in S phase, either by degradation of ORC1 or by a process involving ATP hydrolysis in the complex. ORC1 is thought to be regenerated and to cooperate with ORC4 to initiate a new cycle of pre-RC formation.

Properties: The initiator core complex comprises a two-layered notched ring in which a collar of winged-helix domains from the Orc1-5 subunits sits atop a layer of AAA+ ATPase folds.

Gene Ontology: DNA replication origin binding (GO:0003688); nucleus (GO:0005634); nuclear origin of replication recognition complex (GO:0005664); DNA replication initiation (GO:0006270); ATP hydrolysis activity (GO:0016887)

Components:
Orc1 (Origin recognition complex subunit 1, UniProt O16810), 1 copy
Orc2 (Origin recognition complex subunit 2, UniProt Q24168), 1 copy
Orc5 (Origin recognition complex subunit 5, UniProt Q24169), 1 copy
Orc3 (UniProt Q7K2L1), 1 copy
Orc4 (UniProt Q9W102), 1 copy
Orc6 (Origin recognition complex subunit 6, UniProt Q9Y1B2), 1 copy

PDB structures: 4XGC
Evidence: physical interaction evidence used in manual assertion (ECO:0000353); intact:EBI-16148892
References: PMID 24137536, PMID 25762138